Pathway: lipoprotein biosynthesis (N-acyl transfer)
Organism: Haemophilus ducreyi (strain 35000HP / ATCC 700724)

Class: Protein modification

Member: Apolipoprotein N-acyltransferase, gene lnt (HD_1144), UniProt Q7VM56, EC 2.3.1.269
  N-terminal S-1,2-diacyl-sn-glyceryl-L-cysteinyl-[lipoprotein] + a glycerophospholipid = N-acyl-S-1,2-diacyl-sn-glyceryl-L-cysteinyl-[lipoprotein] + a 2-acyl-sn-glycero-3-phospholipid + H(+) [RHEA:48228]
  Location: Cell inner membrane; Multi-pass membrane protein
  Evidence for the pathway: by sequence model
